Curated chemical-gene interactions, Comparative Toxicogenomics Database
Organism: Rattus norvegicus

Interactions in context:
- the compound promotes the reaction [Nitroprusside results in increased activity of [GUCY1A1 protein binds to GUCY1B1 protein]] (PMID 12495780)
- the compound results in increased activity of [GUCY1A1 protein binds to GUCY1B1 protein] (PMID 12495780)

Effects on cell and tissue processes:
- the compound inhibits the reaction [Nitric Oxide inhibits the reaction [Phenylephrine results in increased vasoconstriction]], in Aorta (PMID 18801486)

Compound: 3-(5'-hydroxymethyl-2'-furyl)-1-benzylindazole (MeSH C090937)
